Automatic matches of the figure's words to Homo sapiens gene names (unchecked): MAX, GEM, TH, SMO, AN

Caption: Enriched Wnt/β-catenin pathway and gene set after 6 or 24 h of SOP1812, CM03, and gemcitabine treatment in MIA PaCa-2 cells from RNA-seq experiments. The KEGG pathway enrichment analysis used the complete down-regulated gene set (Log2FC < −0.5 and FDR < 0.1). Significant DEGs: red, down-regulated genes (Log2FC < −0.5 and FDR < 0.1); green, up-regulated genes (Log2FC > 0.5 and FDR < 0.1).
Paper: Asymmetrically Substituted Quadruplex-Binding Naphthalene Diimide Showing Potent Activity in Pancreatic Cancer Models. Ahmed A. Ahmed, et al. ACS Med Chem Lett. 2020 Aug 13;11(8):1634-1644. PMC7429975, F7
Pathway figure: Asymmetrically Substituted Quadruplex-Binding Naphthalene Diimide Showing Potent Activity in Pancreatic Cancer Models
